Protein: TARDBP (TAR DNA binding protein)
Species: Homo sapiens
Database: PhosphoSitePlus regulatory sites
Protein type: RNA-binding
UniProt: Q13148

Modified sites with a known effect (19):
- T8 phosphorylation: MSEYIRVtEDENDEP | domain TDP43_N | function: protein degradation | PMID 38197897
- S48 phosphorylation: LRYRNPVsQCMRGVR | domain TDP43_N | function: molecular association, regulation; protein conformation | protein binding: TDP-43 (disrupted) | PMID 29438978; 35040651
- K84 acetylation: YPKDNKRkMDETDAS | function: intracellular localization | note: K84 nuclear-cytoplasmic trafficking | PMID 35264561
- S92 phosphorylation: MDETDASsAVKVKRA | function: protein degradation | PMID 38197897
- K95 ubiquitylation: TDASSAVkVKRAVQK | function: protein degradation | PMID 32175624
- K136 acetylation: EVLMVQVkKDLKTGH | domain RRM_1 | function: molecular association, regulation; intracellular localization | process: RNA splicing, induced | note: K136 shows a nuclear droplet-like localization and reduced solubility and aggregation, and induces ubiquitylation and pathological phosphorylation, K136 mutant looses RNA binding and splicing activity. | PMID 35264561
- K145 acetylation: DLKTGHSkGFGFVRF | domain RRM_1 | function: molecular association, regulation; phosphorylation | process: transcription, inhibited | other binding: RNA (disrupted) | note: enhances TDP-43 phosphorylation, enhances accumulation of TDP-43 aggregates; TDP-43-induced cell toxicity | PMID 25556531; 32409664
- T153 phosphorylation: GFGFVRFtEYETQVK | domain RRM_1 | function: molecular association, regulation; intracellular localization | other binding: RNA (disrupted) | note: nuclear recruitment, decrease RNA binding affinity (fluorescence-based  RNA binding assay, regulation of splicing | PMID 28167528
- Y155 phosphorylation: GFVRFTEyETQVKVM | domain RRM_1 | function: molecular association, regulation; intracellular localization | other binding: RNA (disrupted) | note: nuclear recruitment, decrease RNA binding affinity (fluorescence-based  RNA binding assay, regulation of splicing | PMID 28167528
- K192 acetylation: DEPLRSRkVFVGRCT | function: molecular association, regulation; phosphorylation | process: transcription, inhibited | other binding: RNA (disrupted) | note: enhances TDP-43 phosphorylation, enhances accumulation of TDP-43 aggregates; TDP-43-induced cell toxicity | PMID 25556531; 32409664
- S332 phosphorylation: AAQAALQsSWGMMGM | function: protein conformation | note: inhibit liquid-liquid phase separation of TDP-43 LCD | PMID 38178578
- S333 phosphorylation: AQAALQSsWGMMGML | function: protein conformation | note: inhibit liquid-liquid phase separation of TDP-43 LCD | PMID 38178578
- S369 phosphorylation: EPNQAFGsGNNSYSG | function: protein conformation | PMID 32778941
- S375 phosphorylation: GSGNNSYsGSNSGAA | function: molecular association, regulation | process: cell cycle regulation; cell growth, induced; apoptosis, inhibited; transcription, altered | protein binding: TDP-43 (disrupted) | PMID 35835219
- S379 phosphorylation: NSYSGSNsGAAIGWG | function: molecular association, regulation; intracellular localization; phosphorylation | process: RNA splicing, inhibited; RNA stability, inhibited | protein binding: TDP-43 (disrupted) | note: primes phosphorylation at other sites;  promotes cytoplasmic aggregation | PMID 34107054; 35112738
- S403 phosphorylation: GFNGGFGsSMDSKSS | function: molecular association, regulation; intracellular localization; phosphorylation | process: RNA splicing, inhibited; RNA stability, inhibited | protein binding: TDP-43 (disrupted) | note: primes phosphorylation at other sites;  promotes cytoplasmic aggregation | PMID 22198567; 24466128; 34107054; 35112738
- S404 phosphorylation: FNGGFGSsMDSKSSG | function: molecular association, regulation; intracellular localization; phosphorylation | process: RNA splicing, inhibited; RNA stability, inhibited | protein binding: TDP-43 (disrupted) | note: primes phosphorylation at other sites;  promotes cytoplasmic aggregation | PMID 22198567; 24466128; 34107054; 35112738
- S409 phosphorylation: GSSMDSKsSGWGM__ | function: molecular association, regulation; ubiquitination; intracellular localization; activity, inhibited; protein conformation; phosphorylation | process: RNA splicing, induced; autophagy, induced; apoptosis, induced; RNA stability, inhibited; autophagy, altered; transcription, inhibited | protein binding: TDP-43 (induced); TDP-43 (disrupted) | note: inhibited mTOR activity and dynactin expression, induced neuronal injury; primes phosphorylation at other sites; phosphomimetic S410/409D mutant reduces TARDBP aggregation and autophagy; induces cytotoxicity and oligomerization;  promotes cytoplasmic aggregation | PMID 19164285; 19515851; 21062285; 22198567; 24105464; 24466128; 24595055; 27445339; 28599005; 29311743; 29623031; 29987190; 30120199; 30559480; 34107054; 35112738
- S410 phosphorylation: SSMDSKSsGWGM___ | function: molecular association, regulation; ubiquitination; intracellular localization; activity, inhibited; protein conformation; phosphorylation | process: RNA splicing, induced; autophagy, induced; apoptosis, induced; RNA stability, inhibited; autophagy, altered; transcription, inhibited | protein binding: TDP-43 (induced); TDP-43 (disrupted) | note: inhibited mTOR activity and dynactin expression, induced neuronal injury; primes phosphorylation at other sites; phosphomimetic S410/409D mutant reduces TARDBP aggregation and autophagy; induces cytotoxicity and oligomerization;  promotes cytoplasmic aggregation | PMID 19164285; 19515851; 21062285; 22198567; 24105464; 24466128; 24595055; 27445339; 28599005; 29311743; 29623031; 29987190; 30120199; 30559480; 34107054; 35112738
